Fatty acid transfer reactions in an organism that the file does not name
Subsystem of OptFlux repository model iAL1006, a genome-scale metabolic model of an organism that the file does not name. It holds 116 reactions and 9 genes.

1. acetyl-CoA:carnitine O-acetyltransferase, EC 2.3.1.7
   acetyl-CoA_C23H38N7O17P3S + carnitine_C7H15NO3 ⇌ coenzyme A_C21H36N7O16P3S + acetylcarnitine_C9H17NO4  (peroxisome)

2. long-chain-fatty-acid--CoA ligase 2, EC 6.2.1.3
   coenzyme A_C21H36N7O16P3S + ATP_C10H16N5O13P3 + decanoate_C10H20O2 → decanoyl-CoA_C31H54N7O17P3S + AMP_C10H14N5O7P + diphosphate_H4O7P2  (peroxisome)
   Genes: Pc20g10840 or Pc22g16410

3. long-chain-fatty-acid--CoA ligase 2, EC 6.2.1.3
   laurate_C12H24O2 + coenzyme A_C21H36N7O16P3S + ATP_C10H16N5O13P3 → lauroyl-CoA_C33H58N7O17P3S + AMP_C10H14N5O7P + diphosphate_H4O7P2  (peroxisome)
   Genes: Pc20g10840 or Pc22g16410

4. long-chain-fatty-acid--CoA ligase 2, EC 6.2.1.3
   octanoate_C8H16O2 + coenzyme A_C21H36N7O16P3S + ATP_C10H16N5O13P3 → AMP_C10H14N5O7P + diphosphate_H4O7P2 + octanoyl-CoA_C29H50N7O17P3S  (peroxisome)
   Genes: Pc20g10840 or Pc22g16410

5. long-chain-fatty-acid--CoA ligase 2, EC 6.2.1.3
   myristate_C14H28O2 + coenzyme A_C21H36N7O16P3S + ATP_C10H16N5O13P3 → AMP_C10H14N5O7P + myristoyl-CoA_C35H62N7O17P3S + diphosphate_H4O7P2  (peroxisome)
   Genes: Pc20g10840 or Pc22g16410

6. long-chain-fatty-acid--CoA ligase 2, EC 6.2.1.3
   coenzyme A_C21H36N7O16P3S + ATP_C10H16N5O13P3 + pentadecanoate_C15H29O2 → AMP_C10H14N5O7P + pentadecanoyl-CoA_C36H64N7O17P3S + diphosphate_H4O7P2  (peroxisome)
   Genes: Pc20g10840 or Pc22g16410

7. long-chain-fatty-acid--CoA ligase 2, EC 6.2.1.3
   coenzyme A_C21H36N7O16P3S + ATP_C10H16N5O13P3 + palmitate_C16H32O2 → palmitoyl-CoA_C37H66N7O17P3S + AMP_C10H14N5O7P + diphosphate_H4O7P2  (peroxisome)
   Genes: Pc20g10840 or Pc22g16410

8. long-chain-fatty-acid--CoA ligase 2, EC 6.2.1.3
   coenzyme A_C21H36N7O16P3S + ATP_C10H16N5O13P3 + heptadecanoate_C17H34O2 → heptadecanoyl-CoA_C38H68N7O17P3S + AMP_C10H14N5O7P + diphosphate_H4O7P2  (peroxisome)
   Genes: Pc20g10840 or Pc22g16410

9. long-chain-fatty-acid--CoA ligase 2, EC 6.2.1.3
   coenzyme A_C21H36N7O16P3S + ATP_C10H16N5O13P3 + icosanoate_C20H40O2 → icosanoyl-CoA_C41H74N7O17P3S + AMP_C10H14N5O7P + diphosphate_H4O7P2  (peroxisome)
   Genes: Pc20g10840 or Pc22g16410

10. long-chain-fatty-acid--CoA ligase 2, EC 6.2.1.3
   coenzyme A_C21H36N7O16P3S + ATP_C10H16N5O13P3 + stearate_C18H36O2 → stearoyl-CoA_C39H70N7O17P3S + AMP_C10H14N5O7P + diphosphate_H4O7P2  (peroxisome)
   Genes: Pc20g10840 or Pc22g16410

11. O-acetylcarnitine mitochondrial membrane transport, EC 2.3.1.7
   acetyl-CoA_C23H38N7O17P3S + carnitine_C7H15NO3 ⇌ coenzyme A_C21H36N7O16P3S + acetylcarnitine_C9H17NO4  (mitochondria)
   Genes: Pc20g15010

12. carnitine O-acetyltransferase, EC 2.3.1.7
   propionyl-CoA_C24H40N7O17P3S + carnitine_C7H15NO3 ⇌ coenzyme A_C21H36N7O16P3S + propionylcarnitine_C10H19NO4  (mitochondria)
   Genes: Pc20g15010

13. carnitine O-acetyltransferase, EC 2.3.1.7
   pentanoyl-CoA_C26H44N7O17P3S + carnitine_C7H15NO3 ⇌ coenzyme A_C21H36N7O16P3S + pentanoylcarnitine_C12H24NO4  (mitochondria)
   Genes: Pc20g15010

14. carnitine O-acetyltransferase, EC 2.3.1.7
   nonanoyl-CoA_C30H52N7O17P3S + carnitine_C7H15NO3 ⇌ coenzyme A_C21H36N7O16P3S + nonanoylcarnitine_C16H32NO4  (mitochondria)
   Genes: Pc20g15010

15. carnitine O-acetyltransferase, EC 2.3.1.7
   heptanoyl-CoA_C28H48N7O17P3S + carnitine_C7H15NO3 ⇌ coenzyme A_C21H36N7O16P3S + heptanoylcarnitine_C14H28NO4  (mitochondria)
   Genes: Pc20g15010

16. carnitine O-acetyltransferase, EC 2.3.1.7
   butyryl-CoA_C25H42N7O17P3S + carnitine_C7H15NO3 ⇌ coenzyme A_C21H36N7O16P3S + butyrylcarnitine_C11H21NO4  (mitochondria)
   Genes: Pc20g15010

17. carnitine O-acetyltransferase, EC 2.3.1.7
   tridecanoyl-CoA_C34H60N7O17P3S + carnitine_C7H15NO3 ⇌ coenzyme A_C21H36N7O16P3S + tridecanoylcarnitine_C20H40NO4  (mitochondria)
   Genes: Pc20g15010

18. carnitine O-acetyltransferase, EC 2.3.1.7
   carnitine_C7H15NO3 + undecanoyl-CoA_C32H56N7O17P3S ⇌ undecanoylcarnitine_C18H36NO4 + coenzyme A_C21H36N7O16P3S  (mitochondria)
   Genes: Pc20g15010

19. carnitine O-acetyltransferase, EC 2.3.1.7
   pentadecanoyl-CoA_C36H64N7O17P3S + carnitine_C7H15NO3 ⇌ coenzyme A_C21H36N7O16P3S + pentadecanoylcarnitine_C22H44NO4  (mitochondria)
   Genes: Pc20g15010

20. carnitine O-acetyltransferase, EC 2.3.1.7
   heptadecanoyl-CoA_C38H68N7O17P3S + carnitine_C7H15NO3 ⇌ heptadecanoylcarnitine_C24H48NO4 + coenzyme A_C21H36N7O16P3S  (mitochondria)
   Genes: Pc20g15010

21. carnitine O-acetyltransferase, EC 2.3.1.7
   hexanoyl-CoA_C27H46N7O17P3S + carnitine_C7H15NO3 ⇌ coenzyme A_C21H36N7O16P3S + hexanoylcarnitine_C13H26NO4  (mitochondria)
   Genes: Pc20g15010

22. carnitine O-acetyltransferase, EC 2.3.1.7
   octanoyl-CoA_C29H50N7O17P3S + carnitine_C7H15NO3 ⇌ coenzyme A_C21H36N7O16P3S + octanoylcarnitine_C15H29NO4  (mitochondria)
   Genes: Pc20g15010

23. carnitine O-acetyltransferase, EC 2.3.1.7
   carnitine_C7H15NO3 + myristoyl-CoA_C35H62N7O17P3S ⇌ coenzyme A_C21H36N7O16P3S + myristoylcarnitine_C21H42NO4  (mitochondria)
   Genes: Pc20g15010

24. carnitine O-acetyltransferase, EC 2.3.1.7
   lauroyl-CoA_C33H58N7O17P3S + carnitine_C7H15NO3 ⇌ coenzyme A_C21H36N7O16P3S + lauroylcarnitine_C19H38NO4  (mitochondria)
   Genes: Pc20g15010

25. carnitine O-acetyltransferase, EC 2.3.1.7
   decanoyl-CoA_C31H54N7O17P3S + carnitine_C7H15NO3 ⇌ coenzyme A_C21H36N7O16P3S + decanoylcarnitine_C17H33NO4  (mitochondria)
   Genes: Pc20g15010

26. carnitine O-acetyltransferase, EC 2.3.1.7
   palmitoyl-CoA_C37H66N7O17P3S + carnitine_C7H15NO3 ⇌ coenzyme A_C21H36N7O16P3S + palmitoylcarnitine_C23H45NO4  (mitochondria)
   Genes: Pc20g15010

27. carnitine O-acetyltransferase, EC 2.3.1.7
   stearoyl-CoA_C39H70N7O17P3S + carnitine_C7H15NO3 ⇌ coenzyme A_C21H36N7O16P3S + stearoylcarnitine_C25H50NO4  (mitochondria)
   Genes: Pc20g15010

28. carnitine O-acetyltransferase, EC 2.3.1.7
   icosanoyl-CoA_C41H74N7O17P3S + carnitine_C7H15NO3 ⇌ coenzyme A_C21H36N7O16P3S + icosanoylcarnitine_C27H54NO4  (mitochondria)
   Genes: Pc20g15010

29. carnitine O-acetyltransferase, EC 2.3.1.7
   propionyl-CoA_C24H40N7O17P3S + carnitine_C7H15NO3 ⇌ propionylcarnitine_C10H19NO4 + coenzyme A_C21H36N7O16P3S  (cytosol)
   Genes: Pc13g13280

30. [ACP]acetyltransferase, EC 2.3.1.38
   acyl-carrier protein_HSR + heptadecenoyl-CoA_C38H66N7O17P3S ⇌ heptadecenoyl-[acp]_C17H31OSR + coenzyme A_C21H36N7O16P3S  (cytosol)
   Genes: Pc14g00740

31. acyl-ACP-hydrolase, EC 3.1.2.14
   H2O_H2O + heptadecenoyl-[acp]_C17H31OSR → acyl-carrier protein_HSR + heptadecenoate_C17H31O2  (cytosol)
   Genes: Pc14g00740 or Pc21g10870

32. [ACP]acetyltransferase, EC 2.3.1.38
   acyl-carrier protein_HSR + hexadecadienoyl-CoA_C37H62N7O17P3S ⇌ hexadecadienoyl-[acp]_C16H27OSR + coenzyme A_C21H36N7O16P3S  (cytosol)
   Genes: Pc14g00740

33. acyl-ACP-hydrolase, EC 3.1.2.14
   H2O_H2O + hexadecadienoyl-[acp]_C16H27OSR → acyl-carrier protein_HSR + hexadecadienoate_C16H27O2  (cytosol)
   Genes: Pc14g00740 or Pc21g10870

34. [ACP]acetyltransferase, EC 2.3.1.38
   hexadecenoyl-CoA_C37H64N7O17P3S + acyl-carrier protein_HSR ⇌ hexadecenoyl-[acp]_C16H29OSR + coenzyme A_C21H36N7O16P3S  (cytosol)
   Genes: Pc14g00740

35. acyl-ACP-hydrolase, EC 3.1.2.14
   H2O_H2O + hexadecenoyl-[acp]_C16H29OSR → acyl-carrier protein_HSR + hexadecenoate_C16H29O2  (cytosol)
   Genes: Pc14g00740 or Pc21g10870

36. [ACP]acetyltransferase, EC 2.3.1.38
   acyl-CoA_C22H35N7O17P3SR + acyl-carrier protein_HSR ⇌ coenzyme A_C21H36N7O16P3S + acyl-[acp]_COSR2  (cytosol)
   Genes: Pc14g00740

37. acyl-ACP-hydrolase
   H2O_H2O + acyl-[acp]_COSR2 → acyl-carrier protein_HSR + free fatty acids  (cytosol)
   Genes: Pc14g00740 or Pc21g10870

38. [ACP]acetyltransferase, EC 2.3.1.38
   acyl-carrier protein_HSR + octadecatrienoyl-CoA_C39H64N7O17P3S ⇌ octadecatrienoyl-[acp]_C18H29OSR + coenzyme A_C21H36N7O16P3S  (cytosol)
   Genes: Pc14g00740

39. acyl-ACP-hydrolase, EC 3.1.2.14
   H2O_H2O + octadecatrienoyl-[acp]_C18H29OSR → acyl-carrier protein_HSR + octadecatrienoate_C18H29O2  (cytosol)
   Genes: Pc14g00740 or Pc21g10870

40. [ACP]acetyltransferase, EC 2.3.1.38
   acyl-carrier protein_HSR + octadecadienoyl-CoA_C39H66N7O17P3S ⇌ octadecadienoyl-[acp]_C18H31OSR + coenzyme A_C21H36N7O16P3S  (cytosol)
   Genes: Pc14g00740

41. acyl-ACP-hydrolase, EC 3.1.2.14
   H2O_H2O + octadecadienoyl-[acp]_C18H31OSR → acyl-carrier protein_HSR + octadecadienoate_C18H31O2  (cytosol)
   Genes: Pc14g00740 or Pc21g10870

42. [ACP]acetyltransferase, EC 2.3.1.38
   acyl-carrier protein_HSR + octadecenoyl-CoA_C39H68N7O17P3S ⇌ coenzyme A_C21H36N7O16P3S + octadecenoyl-[acp]_C18H33OSR  (cytosol)
   Genes: Pc14g00740

43. acyl-ACP-hydrolase, EC 3.1.2.14
   H2O_H2O + octadecenoyl-[acp]_C18H33OSR → acyl-carrier protein_HSR + octadecenoate_C18H33O2  (cytosol)
   Genes: Pc14g00740 or Pc21g10870

44. [ACP]acetyltransferase, EC 2.3.1.38
   acyl-carrier protein_HSR + pentanoyl-CoA_C26H44N7O17P3S ⇌ pentanoyl-[acp]_C5H9OSR + coenzyme A_C21H36N7O16P3S  (cytosol)
   Genes: Pc14g00740

45. acyl-ACP-hydrolase, EC 3.1.2.14
   H2O_H2O + pentanoyl-[acp]_C5H9OSR → acyl-carrier protein_HSR + valerate_C5H10O2  (cytosol)
   Genes: Pc14g00740 or Pc21g10870

46. [ACP]acetyltransferase, EC 2.3.1.38
   acyl-carrier protein_HSR + nonanoyl-CoA_C30H52N7O17P3S ⇌ coenzyme A_C21H36N7O16P3S + nonanoyl-[acp]_C9H17OSR  (cytosol)
   Genes: Pc14g00740

47. acyl-ACP-hydrolase, EC 3.1.2.14
   H2O_H2O + nonanoyl-[acp]_C9H17OSR → acyl-carrier protein_HSR + nonanoate_C9H18O2  (cytosol)
   Genes: Pc14g00740 or Pc21g10870

48. [ACP]acetyltransferase, EC 2.3.1.38
   pentadecanoyl-CoA_C36H64N7O17P3S + acyl-carrier protein_HSR ⇌ pentadecanoyl-[acp]_C15H29OSR + coenzyme A_C21H36N7O16P3S  (cytosol)
   Genes: Pc14g00740

49. acyl-ACP-hydrolase, EC 3.1.2.14
   H2O_H2O + pentadecanoyl-[acp]_C15H29OSR → acyl-carrier protein_HSR + pentadecanoate_C15H29O2  (cytosol)
   Genes: Pc14g00740 or Pc21g10870

50. [ACP]acetyltransferase, EC 2.3.1.38
   acyl-carrier protein_HSR + tridecanoyl-CoA_C34H60N7O17P3S ⇌ coenzyme A_C21H36N7O16P3S + tridecanoyl-[acp]_C13H25OSR  (cytosol)
   Genes: Pc14g00740

51. acyl-ACP-hydrolase, EC 3.1.2.14
   H2O_H2O + tridecanoyl-[acp]_C13H25OSR → acyl-carrier protein_HSR + tridecanoate_C13H26O2  (cytosol)
   Genes: Pc14g00740 or Pc21g10870

52. [ACP]acetyltransferase, EC 2.3.1.38
   acyl-carrier protein_HSR + undecanoyl-CoA_C32H56N7O17P3S ⇌ coenzyme A_C21H36N7O16P3S + undecanoyl-[acp]_C11H21OSR  (cytosol)
   Genes: Pc14g00740

53. acyl-ACP-hydrolase, EC 3.1.2.14
   H2O_H2O + undecanoyl-[acp]_C11H21OSR → acyl-carrier protein_HSR + undecanoate_C11H22O2  (cytosol)
   Genes: Pc14g00740 or Pc21g10870

54. [ACP]acetyltransferase, EC 2.3.1.38
   acyl-carrier protein_HSR + hexanoyl-CoA_C27H46N7O17P3S ⇌ hexanoyl-[acp]_C6H11OSR + coenzyme A_C21H36N7O16P3S  (cytosol)
   Genes: Pc14g00740

55. acyl-ACP-hydrolase, EC 3.1.2.14
   H2O_H2O + hexanoyl-[acp]_C6H11OSR → acyl-carrier protein_HSR + hexanoate_C6H12O2  (cytosol)
   Genes: Pc14g00740 or Pc21g10870

56. [ACP]acetyltransferase, EC 2.3.1.38
   heptadecanoyl-CoA_C38H68N7O17P3S + acyl-carrier protein_HSR ⇌ coenzyme A_C21H36N7O16P3S + heptadecanoyl-[acp]_C17H33OSR  (cytosol)
   Genes: Pc14g00740

57. acyl-ACP-hydrolase, EC 3.1.2.14
   H2O_H2O + heptadecanoyl-[acp]_C17H33OSR → acyl-carrier protein_HSR + heptadecanoate_C17H34O2  (cytosol)
   Genes: Pc14g00740 or Pc21g10870

58. [ACP]acetyltransferase, EC 2.3.1.38
   acyl-carrier protein_HSR + decanoyl-CoA_C31H54N7O17P3S ⇌ decanoyl-[acp]_C10H19OSR + coenzyme A_C21H36N7O16P3S  (cytosol)
   Genes: Pc14g00740

59. acyl-ACP-hydrolase, EC 3.1.2.14
   H2O_H2O + decanoyl-[acp]_C10H19OSR → decanoate_C10H20O2 + acyl-carrier protein_HSR  (cytosol)
   Genes: Pc14g00740 or Pc21g10870

60. malonyl CoA-acyl carrier protein transacylase, EC 2.3.1.39
   malonyl-CoA_C24H38N7O19P3S + acyl-carrier protein_HSR ⇌ malonyl-[acp]_C3H3O3SR + coenzyme A_C21H36N7O16P3S  (cytosol)
   Genes: Pc21g10870

61. carnitine O-acetyltransferase, EC 2.3.1.7
   carnitine_C7H15NO3 + pentanoyl-CoA_C26H44N7O17P3S ⇌ pentanoylcarnitine_C12H24NO4 + coenzyme A_C21H36N7O16P3S  (cytosol)
   Genes: Pc13g13280

62. long-chain-fatty-acid-CoA ligase, EC 6.2.1.3
   butyrate_C4H8O2 + ATP_C10H16N5O13P3 + coenzyme A_C21H36N7O16P3S → AMP_C10H14N5O7P + butyryl-CoA_C25H42N7O17P3S + diphosphate_H4O7P2  (cytosol)
   Genes: (Pc22g19950 or Pc21g09470) or Pc21g23730

63. carnitine O-acetyltransferase, EC 2.3.1.7
   butyryl-CoA_C25H42N7O17P3S + carnitine_C7H15NO3 ⇌ coenzyme A_C21H36N7O16P3S + butyrylcarnitine_C11H21NO4  (cytosol)
   Genes: Pc13g13280

64. long-chain-fatty-acid-CoA ligase, EC 6.2.1.3
   ATP_C10H16N5O13P3 + valerate_C5H10O2 + coenzyme A_C21H36N7O16P3S → AMP_C10H14N5O7P + diphosphate_H4O7P2 + pentanoyl-CoA_C26H44N7O17P3S  (cytosol)
   Genes: (Pc22g19950 or Pc21g09470) or Pc21g23730

65. long-chain-fatty-acid-CoA ligase, EC 6.2.1.3
   nonanoate_C9H18O2 + ATP_C10H16N5O13P3 + coenzyme A_C21H36N7O16P3S → AMP_C10H14N5O7P + nonanoyl-CoA_C30H52N7O17P3S + diphosphate_H4O7P2  (cytosol)
   Genes: (Pc22g19950 or Pc21g09470) or Pc21g23730

66. carnitine O-acetyltransferase, EC 2.3.1.7
   carnitine_C7H15NO3 + nonanoyl-CoA_C30H52N7O17P3S ⇌ nonanoylcarnitine_C16H32NO4 + coenzyme A_C21H36N7O16P3S  (cytosol)
   Genes: Pc13g13280

67. long-chain-fatty-acid-CoA ligase, EC 6.2.1.3
   ATP_C10H16N5O13P3 + undecanoate_C11H22O2 + coenzyme A_C21H36N7O16P3S → AMP_C10H14N5O7P + undecanoyl-CoA_C32H56N7O17P3S + diphosphate_H4O7P2  (cytosol)
   Genes: (Pc22g19950 or Pc21g09470) or Pc21g23730

68. carnitine O-acetyltransferase, EC 2.3.1.7
   undecanoyl-CoA_C32H56N7O17P3S + carnitine_C7H15NO3 ⇌ undecanoylcarnitine_C18H36NO4 + coenzyme A_C21H36N7O16P3S  (cytosol)
   Genes: Pc13g13280

69. carnitine O-acetyltransferase, EC 2.3.1.7
   carnitine_C7H15NO3 + tridecanoyl-CoA_C34H60N7O17P3S ⇌ tridecanoylcarnitine_C20H40NO4 + coenzyme A_C21H36N7O16P3S  (cytosol)
   Genes: Pc13g13280

70. long-chain-fatty-acid-CoA ligase, EC 6.2.1.3
   ATP_C10H16N5O13P3 + coenzyme A_C21H36N7O16P3S + tridecanoate_C13H26O2 → AMP_C10H14N5O7P + tridecanoyl-CoA_C34H60N7O17P3S + diphosphate_H4O7P2  (cytosol)
   Genes: (Pc22g19950 or Pc21g09470) or Pc21g23730

71. long-chain-fatty-acid-CoA ligase, EC 6.2.1.3
   pentadecanoate_C15H29O2 + ATP_C10H16N5O13P3 + coenzyme A_C21H36N7O16P3S → pentadecanoyl-CoA_C36H64N7O17P3S + AMP_C10H14N5O7P + diphosphate_H4O7P2  (cytosol)
   Genes: (Pc22g19950 or Pc21g09470) or Pc21g23730

72. carnitine O-acetyltransferase, EC 2.3.1.7
   pentadecanoyl-CoA_C36H64N7O17P3S + carnitine_C7H15NO3 ⇌ pentadecanoylcarnitine_C22H44NO4 + coenzyme A_C21H36N7O16P3S  (cytosol)
   Genes: Pc13g13280

73. carnitine O-acetyltransferase, EC 2.3.1.7
   carnitine_C7H15NO3 + hexanoyl-CoA_C27H46N7O17P3S ⇌ hexanoylcarnitine_C13H26NO4 + coenzyme A_C21H36N7O16P3S  (cytosol)
   Genes: Pc13g13280

74. long-chain-fatty-acid-CoA ligase, EC 6.2.1.3
   ATP_C10H16N5O13P3 + coenzyme A_C21H36N7O16P3S + heptadecanoate_C17H34O2 → AMP_C10H14N5O7P + heptadecanoyl-CoA_C38H68N7O17P3S + diphosphate_H4O7P2  (cytosol)
   Genes: (Pc22g19950 or Pc21g09470) or Pc21g23730

75. carnitine O-acetyltransferase, EC 2.3.1.7
   heptadecanoyl-CoA_C38H68N7O17P3S + carnitine_C7H15NO3 ⇌ coenzyme A_C21H36N7O16P3S + heptadecanoylcarnitine_C24H48NO4  (cytosol)
   Genes: Pc13g13280

76. long-chain-fatty-acid-CoA ligase, EC 6.2.1.3
   ATP_C10H16N5O13P3 + hexanoate_C6H12O2 + coenzyme A_C21H36N7O16P3S → AMP_C10H14N5O7P + hexanoyl-CoA_C27H46N7O17P3S + diphosphate_H4O7P2  (cytosol)
   Genes: (Pc22g19950 or Pc21g09470) or Pc21g23730

77. carnitine O-acetyltransferase, EC 2.3.1.7
   decanoyl-CoA_C31H54N7O17P3S + carnitine_C7H15NO3 ⇌ decanoylcarnitine_C17H33NO4 + coenzyme A_C21H36N7O16P3S  (cytosol)
   Genes: Pc13g13280

78. long-chain-fatty-acid-CoA ligase, EC 6.2.1.3
   decanoate_C10H20O2 + ATP_C10H16N5O13P3 + coenzyme A_C21H36N7O16P3S → AMP_C10H14N5O7P + decanoyl-CoA_C31H54N7O17P3S + diphosphate_H4O7P2  (cytosol)
   Genes: (Pc22g19950 or Pc21g09470) or Pc21g23730

79. long-chain-fatty-acid-CoA ligase, EC 6.2.1.3
   octanoate_C8H16O2 + ATP_C10H16N5O13P3 + coenzyme A_C21H36N7O16P3S → AMP_C10H14N5O7P + octanoyl-CoA_C29H50N7O17P3S + diphosphate_H4O7P2  (cytosol)
   Genes: (Pc22g19950 or Pc21g09470) or Pc21g23730

80. [ACP]acetyltransferase, EC 2.3.1.38
   acyl-carrier protein_HSR + octanoyl-CoA_C29H50N7O17P3S ⇌ octanoyl-[acp]_C8H15OSR + coenzyme A_C21H36N7O16P3S  (cytosol)
   Genes: Pc14g00740

81. acyl-ACP-hydrolase, EC 3.1.2.14
   H2O_H2O + octanoyl-[acp]_C8H15OSR → octanoate_C8H16O2 + acyl-carrier protein_HSR  (cytosol)
   Genes: Pc14g00740 or Pc21g10870

82. [ACP]acetyltransferase, EC 2.3.1.38
   acyl-carrier protein_HSR + myristoyl-CoA_C35H62N7O17P3S ⇌ myristoyl-[acp]_C14H27OSR + coenzyme A_C21H36N7O16P3S  (cytosol)
   Genes: Pc14g00740

83. acyl-ACP-hydrolase, EC 3.1.2.14
   H2O_H2O + myristoyl-[acp]_C14H27OSR → acyl-carrier protein_HSR + myristate_C14H28O2  (cytosol)
   Genes: Pc14g00740 or Pc21g10870

84. [ACP]acetyltransferase, EC 2.3.1.38
   acyl-carrier protein_HSR + lauroyl-CoA_C33H58N7O17P3S ⇌ lauroyl-[acp]_C12H23OSR + coenzyme A_C21H36N7O16P3S  (cytosol)
   Genes: Pc14g00740

85. acyl-ACP-hydrolase, EC 3.1.2.14
   H2O_H2O + lauroyl-[acp]_C12H23OSR → acyl-carrier protein_HSR + laurate_C12H24O2  (cytosol)
   Genes: Pc14g00740 or Pc21g10870

86. [ACP]acetyltransferase, EC 2.3.1.38
   stearoyl-CoA_C39H70N7O17P3S + acyl-carrier protein_HSR ⇌ stearoyl-[acp]_C18H35OSR + coenzyme A_C21H36N7O16P3S  (cytosol)
   Genes: Pc14g00740

87. acyl-ACP-hydrolase, EC 3.1.2.14
   H2O_H2O + stearoyl-[acp]_C18H35OSR → acyl-carrier protein_HSR + stearate_C18H36O2  (cytosol)
   Genes: Pc14g00740 or Pc21g10870

88. [ACP]acetyltransferase, EC 2.3.1.38
   acyl-carrier protein_HSR + palmitoyl-CoA_C37H66N7O17P3S ⇌ palmitoyl-[acp]_C16H31OSR + coenzyme A_C21H36N7O16P3S  (cytosol)
   Genes: Pc14g00740

89. acyl-ACP-hydrolase, EC 3.1.2.14
   H2O_H2O + palmitoyl-[acp]_C16H31OSR → acyl-carrier protein_HSR + palmitate_C16H32O2  (cytosol)
   Genes: Pc14g00740 or Pc21g10870

90. [ACP]acetyltransferase, EC 2.3.1.38
   icosanoyl-CoA_C41H74N7O17P3S + acyl-carrier protein_HSR ⇌ icosanoyl-[acp]_C20H39OSR + coenzyme A_C21H36N7O16P3S  (cytosol)
   Genes: Pc14g00740

91. acyl-ACP-hydrolase, EC 3.1.2.14
   H2O_H2O + icosanoyl-[acp]_C20H39OSR → icosanoate_C20H40O2 + acyl-carrier protein_HSR  (cytosol)
   Genes: Pc14g00740 or Pc21g10870

92. [ACP]acetyltransferase, EC 2.3.1.38
   butyryl-CoA_C25H42N7O17P3S + acyl-carrier protein_HSR ⇌ butyryl-[acp]_C4H7OSR + coenzyme A_C21H36N7O16P3S  (cytosol)
   Genes: Pc14g00740

93. acyl-ACP-hydrolase, EC 3.1.2.14
   H2O_H2O + butyryl-[acp]_C4H7OSR → acyl-carrier protein_HSR + butyrate_C4H8O2  (cytosol)
   Genes: Pc14g00740 or Pc21g10870

94. [ACP]acetyltransferase, EC 2.3.1.38
   acyl-carrier protein_HSR + heptanoyl-CoA_C28H48N7O17P3S ⇌ heptanoyl-[acp]_C7H13OSR + coenzyme A_C21H36N7O16P3S  (cytosol)
   Genes: Pc14g00740

95. acyl-ACP-hydrolase, EC 3.1.2.14
   H2O_H2O + heptanoyl-[acp]_C7H13OSR → acyl-carrier protein_HSR + heptanoate_C7H14O2  (cytosol)
   Genes: Pc14g00740 or Pc21g10870

96. acetyl coenzyme A-acyl-carrier-protein transacylase, EC 2.3.1.38
   acyl-carrier protein_HSR + acetyl-CoA_C23H38N7O17P3S → acetyl-[acp]_C2H3OSR + coenzyme A_C21H36N7O16P3S  (cytosol)
   Genes: Pc14g00740

97. carnitine O-acetyltransferase, EC 2.3.1.7
   octanoyl-CoA_C29H50N7O17P3S + carnitine_C7H15NO3 ⇌ octanoylcarnitine_C15H29NO4 + coenzyme A_C21H36N7O16P3S  (cytosol)
   Genes: Pc13g13280

98. long-chain-fatty-acid-CoA ligase, EC 6.2.1.3
   ATP_C10H16N5O13P3 + coenzyme A_C21H36N7O16P3S + myristate_C14H28O2 → AMP_C10H14N5O7P + myristoyl-CoA_C35H62N7O17P3S + diphosphate_H4O7P2  (cytosol)
   Genes: (Pc22g19950 or Pc21g09470) or Pc21g23730

99. carnitine O-acetyltransferase, EC 2.3.1.7
   carnitine_C7H15NO3 + myristoyl-CoA_C35H62N7O17P3S ⇌ myristoylcarnitine_C21H42NO4 + coenzyme A_C21H36N7O16P3S  (cytosol)
   Genes: Pc13g13280

100. carnitine O-acetyltransferase, EC 2.3.1.7
   carnitine_C7H15NO3 + lauroyl-CoA_C33H58N7O17P3S ⇌ lauroylcarnitine_C19H38NO4 + coenzyme A_C21H36N7O16P3S  (cytosol)
   Genes: Pc13g13280

101. long-chain-fatty-acid-CoA ligase, EC 6.2.1.3
   laurate_C12H24O2 + ATP_C10H16N5O13P3 + coenzyme A_C21H36N7O16P3S → AMP_C10H14N5O7P + lauroyl-CoA_C33H58N7O17P3S + diphosphate_H4O7P2  (cytosol)
   Genes: (Pc22g19950 or Pc21g09470) or Pc21g23730

102. long-chain-fatty-acid-CoA ligase, EC 6.2.1.3
   ATP_C10H16N5O13P3 + coenzyme A_C21H36N7O16P3S + stearate_C18H36O2 → AMP_C10H14N5O7P + stearoyl-CoA_C39H70N7O17P3S + diphosphate_H4O7P2  (cytosol)
   Genes: (Pc22g19950 or Pc21g09470) or Pc21g23730

103. carnitine O-acetyltransferase, EC 2.3.1.7
   stearoyl-CoA_C39H70N7O17P3S + carnitine_C7H15NO3 ⇌ coenzyme A_C21H36N7O16P3S + stearoylcarnitine_C25H50NO4  (cytosol)
   Genes: Pc13g13280

104. long-chain-fatty-acid-CoA ligase, EC 6.2.1.3
   icosanoate_C20H40O2 + ATP_C10H16N5O13P3 + coenzyme A_C21H36N7O16P3S → AMP_C10H14N5O7P + icosanoyl-CoA_C41H74N7O17P3S + diphosphate_H4O7P2  (cytosol)
   Genes: (Pc22g19950 or Pc21g09470) or Pc21g23730

105. carnitine O-acetyltransferase, EC 2.3.1.7
   icosanoyl-CoA_C41H74N7O17P3S + carnitine_C7H15NO3 ⇌ coenzyme A_C21H36N7O16P3S + icosanoylcarnitine_C27H54NO4  (cytosol)
   Genes: Pc13g13280

106. carnitine O-acetyltransferase, EC 2.3.1.7
   carnitine_C7H15NO3 + palmitoyl-CoA_C37H66N7O17P3S ⇌ palmitoylcarnitine_C23H45NO4 + coenzyme A_C21H36N7O16P3S  (cytosol)
   Genes: Pc13g13280

107. long-chain-fatty-acid-CoA ligase, EC 6.2.1.3
   ATP_C10H16N5O13P3 + palmitate_C16H32O2 + coenzyme A_C21H36N7O16P3S → AMP_C10H14N5O7P + palmitoyl-CoA_C37H66N7O17P3S + diphosphate_H4O7P2  (cytosol)
   Genes: (Pc22g19950 or Pc21g09470) or Pc21g23730

108. long-chain-fatty-acid-CoA ligase, EC 6.2.1.3
   ATP_C10H16N5O13P3 + coenzyme A_C21H36N7O16P3S + hexadecadienoate_C16H27O2 → AMP_C10H14N5O7P + hexadecadienoyl-CoA_C37H62N7O17P3S + diphosphate_H4O7P2  (cytosol)
   Genes: (Pc22g19950 or Pc21g09470) or Pc21g23730

109. long-chain-fatty-acid-CoA ligase, EC 6.2.1.3
   ATP_C10H16N5O13P3 + hexadecenoate_C16H29O2 + coenzyme A_C21H36N7O16P3S → AMP_C10H14N5O7P + hexadecenoyl-CoA_C37H64N7O17P3S + diphosphate_H4O7P2  (cytosol)
   Genes: (Pc22g19950 or Pc21g09470) or Pc21g23730

110. long-chain-fatty-acid-CoA ligase, EC 6.2.1.3
   ATP_C10H16N5O13P3 + coenzyme A_C21H36N7O16P3S + octadecatrienoate_C18H29O2 → AMP_C10H14N5O7P + diphosphate_H4O7P2 + octadecatrienoyl-CoA_C39H64N7O17P3S  (cytosol)
   Genes: (Pc22g19950 or Pc21g09470) or Pc21g23730

111. long-chain-fatty-acid-CoA ligase, EC 6.2.1.3
   ATP_C10H16N5O13P3 + coenzyme A_C21H36N7O16P3S + octadecadienoate_C18H31O2 → AMP_C10H14N5O7P + octadecadienoyl-CoA_C39H66N7O17P3S + diphosphate_H4O7P2  (cytosol)
   Genes: (Pc22g19950 or Pc21g09470) or Pc21g23730

112. long-chain-fatty-acid-CoA ligase, EC 6.2.1.3
   heptanoate_C7H14O2 + ATP_C10H16N5O13P3 + coenzyme A_C21H36N7O16P3S → AMP_C10H14N5O7P + heptanoyl-CoA_C28H48N7O17P3S + diphosphate_H4O7P2  (cytosol)
   Genes: (Pc22g19950 or Pc21g09470) or Pc21g23730

113. carnitine O-acetyltransferase, EC 2.3.1.7
   carnitine_C7H15NO3 + heptanoyl-CoA_C28H48N7O17P3S ⇌ heptanoylcarnitine_C14H28NO4 + coenzyme A_C21H36N7O16P3S  (cytosol)
   Genes: Pc13g13280

114. long-chain-fatty-acid-CoA ligase, EC 6.2.1.3
   ATP_C10H16N5O13P3 + coenzyme A_C21H36N7O16P3S + octadecenoate_C18H33O2 → AMP_C10H14N5O7P + octadecenoyl-CoA_C39H68N7O17P3S + diphosphate_H4O7P2  (cytosol)
   Genes: (Pc22g19950 or Pc21g09470) or Pc21g23730

115. long-chain-fatty-acid-CoA ligase, EC 6.2.1.3
   ATP_C10H16N5O13P3 + coenzyme A_C21H36N7O16P3S + heptadecenoate_C17H31O2 → AMP_C10H14N5O7P + heptadecenoyl-CoA_C38H66N7O17P3S + diphosphate_H4O7P2  (cytosol)
   Genes: (Pc22g19950 or Pc21g09470) or Pc21g23730

116. long-chain-fatty-acid-CoA ligase, EC 6.2.1.3
   free fatty acids + ATP_C10H16N5O13P3 + coenzyme A_C21H36N7O16P3S → AMP_C10H14N5O7P + acyl-CoA_C22H35N7O17P3SR + diphosphate_H4O7P2  (cytosol)
   Genes: (Pc22g19950 or Pc21g09470) or Pc21g23730

Genes: Pc14g00740, Pc20g15010, Pc21g10870, Pc13g13280, Pc22g19950, Pc21g09470, Pc21g23730, Pc20g10840, Pc22g16410